DLG2: innate immunity interactions
Curated in InnateDB. Organism: Homo sapiens.

DLG2 interacts with POLR2F (transcriptional regulation; DLG2 dna). chromatin immunoprecipitation assay, lymphocyte, Burkitt lymphoma cell line, PMID 23994473
LYL1 interacts with DLG2 (physical association; DLG2 dna). chromatin immunoprecipitation array, lymphocyte, chronic myeloid leukemia cell line, PMID 18160048